ABL2 (v-abl Abelson murine leukemia viral oncogene homolog 2)
Signalling relations curated in SPIKE. Organism: Homo sapiens.

Upstream: ATM regulates (effect not stated) ABL2 by phosphorylation [Matsuoka 2007, PMID 17525332]
Upstream: MIR1297 inhibits (-) ABL2 by mrna stability [Colicelli 2010, PMID 20841568]
Upstream: PI(4,5)P2 inhibits (-) ABL2 by physical interaction [Plattner 2004, PMID 14993293]
Upstream: MIR26/F inhibits (-) ABL2 by mrna stability [Colicelli 2010, PMID 20841568]
Upstream: RIN1 activates (+) ABL2 by physical interaction [Colicelli 2010, PMID 20841568] [Hu 2005, PMID 15886098]
Upstream: SRC activates (+) ABL2 by phosphorylation [Tanis 2003, PMID 12748290] [Colicelli 2010, PMID 20841568]
Upstream: HCK activates (+) ABL2 by phosphorylation [Tanis 2003, PMID 12748290] [Colicelli 2010, PMID 20841568]
Upstream: ABL1 activates (+) ABL2 by phosphorylation [Colicelli 2010, PMID 20841568] [Cao 2005, PMID 15735735]
Upstream: ABL2 activates (+) ABL2 by phosphorylation [Colicelli 2010, PMID 20841568] [Tanis 2003, PMID 12748290]
Downstream: ABL2 activates (+) WASL by phosphorylation [ 0, PMID 16199863] [Colicelli 2010, PMID 20841568]
Downstream: ABL2 inhibits (-) PDGFR-beta by phosphorylation, acting on PDGFRB. Abl kinases not only are activated by PDGFR and promote PDGFR-mediated proliferation and migration,but also act in an intricate negative feedback loop to turn-off PDGFR-mediated chemotaxis. [Srinivasan 2009, PMID 19275932]
Downstream: ABL2 inhibits (-) PDGFRB by phosphorylation. Abl kinases not only are activated by PDGFR and promote PDGFR-mediated proliferation and migration,but also act in an intricate negative feedback loop to turn-off PDGFR-mediated chemotaxis. [Srinivasan 2009, PMID 19275932]
Downstream: ABL2 regulates (effect not stated) RNAPIIo by transcription regulation, acting on POLR2B [Baskaran 1993, PMID 7504297]
Downstream: ABL2 activates (+) NFKBIB by phosphorylation [ 0, PMID 16286457] [Colicelli 2010, PMID 20841568]
Downstream: ABL2 regulates (effect not stated) MYH10 by phosphorylation [Colicelli 2010, PMID 20841568] [Boyle 2007, PMID 17892306]
Downstream: ABL2 activates (+) GPX1 by phosphorylation [Colicelli 2010, PMID 20841568] [Cao 2003, PMID 12893824]
Downstream: ABL2 regulates (effect not stated) DBN1 by phosphorylation [Colicelli 2010, PMID 20841568] [Boyle 2007, PMID 17892306]
Downstream: ABL2 activates (+) CTTN by phosphorylation. Mice [Colicelli 2010, PMID 20841568] [Boyle 2007, PMID 17306540]
Downstream: ABL2 regulates (effect not stated) EPHB2 by phosphorylation [Yu 2001, PMID 11494128] [Colicelli 2010, PMID 20841568]
Downstream: ABL2 activates (+) CAT by phosphorylation [Cao 2003, PMID 12777400] [Colicelli 2010, PMID 20841568]
Downstream: ABL2 activates (+) SORBS2 by phosphorylation [Wang 1997, PMID 9211900] [Colicelli 2010, PMID 20841568]
Downstream: ABL2 activates (+) SIVA1 by phosphorylation. Mice [Colicelli 2010, PMID 20841568] [Cao 2001, PMID 11278261]
Downstream: ABL2 activates (+) RAPH1 by phosphorylation [Michael 2010, PMID 20417104] [Colicelli 2010, PMID 20841568]
Downstream: ABL2 activates (+) RIN1 by phosphorylation [Colicelli 2010, PMID 20841568] [Hu 2005, PMID 15886098]
Downstream: ABL2 activates (+) ABL2 by phosphorylation [Colicelli 2010, PMID 20841568] [Tanis 2003, PMID 12748290]
Interacts with: SRC [PMID 17474147]; GRB2 [PMID 17474147]; HRAS (Y2H) [PMID 15886098, 17145710]; PLCG1 [PMID 17474147]; PIK3R1 [PMID 17474147]; CRK (IP) [PMID 16713569, 17474147]; RIN1 (Y2H) [PMID 15886098, 17145710]; SLK [PMID 17474147]; EGFR [PMID 16273093]; ERBB4 [PMID 16273093]; ERBB2 [PMID 16273093]; ERBB3 [PMID 16273093]; NCOA1 [PMID 17474147]; AHSA1 [PMID 15886098]; MAP3K10 (Y2H) [PMID 20936779]; NCK1 [PMID 17474147]; FYN [PMID 17474147]